Candidate Homo sapiens genes, from OCR of the figure and alias matching: TNF, FAS, BAX, CAD

Caption: Survivin (SVN) pathways to apoptosis. Activation of cell death pathways can be initiated through different mechanisms, including through ligand binding (FasL, TNF) to a death receptor on the cell surface (extrinsic pathway) or via direct mitochondrial signaling (intrinsic pathway). The mitochondrial pathway is initiated by activation of the Bax/Bcl-2 pathway leading to the release of apoptotic factors such as cytochrome c (cyt c) and apoptosis-inducing factor (AIF) from the mitochondrial intermembrane space into the cytoplasm. The release of cytochrome c from mitochondria results in caspase-3 activation through formation of the cytochrome c/Apaf-1(apoptotic peptidase activating factor-1)/caspase-9 apoptosome complex. Caspase-3 cleaves a number of substrates including cytoskeletal proteins and DNA. Caspase-activated DNase (CAD) and inhibitor of CAD (ICAD) initiate cleavage and fragmentation of DNA. The inhibitors of apoptosis (IAPs) inhibit cell death by physically interacting with caspases. Survivin has been shown to inhibit apoptosis through caspase-dependent and independent pathways.
Paper: Survivin: A molecular biomarker in cancer. Praveen Kumar Jaiswal, et al. Indian J Med Res. 2015 Apr;141(4):389-397. PMC4510718, F2
Pathway figure: Survivin (SVN) pathways to apoptosis
